iECD_1391: Glutamate Metabolism
Organism: Escherichia coli BL21(DE3)
6 reactions and 10 genes.

1. Glutaminase (GLUNpp), EC 6.3.5.2, 4.3.3.6, 6.3.5.5, 1.4.7.1, 6.3.5.4, 3.5.1.2, 6.3.4.2, 1.4.1.13, 3.5.1.38
   L-Glutamine + H2O -> L-Glutamate + Ammonium  (periplasm)
   Genes: ansB [ECD_02787]

2. Glutamine synthetase (GLNS), EC 6.3.1.2
   ATP + L-Glutamate + Ammonium -> ADP + L-Glutamine + H+ + Phosphate  (cytosol)
   Genes: glnA [ECD_03755] or ycjK [ECD_01274]

3. Glutaminase (GLUN), EC 6.3.5.2, 4.3.3.6, 6.3.5.5, 1.4.7.1, 6.3.5.4, 3.5.1.2, 6.3.4.2, 1.4.1.13, 3.5.1.38
   L-Glutamine + H2O -> L-Glutamate + Ammonium  (cytosol)
   Genes: pabB [ECD_01782] or ybaS [ECD_00436] or yneH [ECD_01481]

4. Glutamate Decarboxylase (GLUDC), EC 4.1.1.15
   L-Glutamate + H+ -> 4-Aminobutanoate + CO2  (cytosol)
   Genes: gadB [ECD_01451]

5. Glutamate dehydrogenase (NADP) (GLUDy), EC 1.4.1.13, 1.4.1.3, 1.4.1.4
   L-Glutamate + H2O + NADP+ <-> 2-Oxoglutarate + H+ + NADPH + Ammonium  (cytosol)
   Genes: gdhA [ECD_01730]

6. Glutamate synthase (NADPH) (GLUSy), EC 1.4.1.13
   2-Oxoglutarate + L-Glutamine + H+ + NADPH -> 2 L-Glutamate + NADP+  (cytosol)
   Genes: gltB [ECD_03077] and gltD [ECD_03078]

Genes: glnA, ycjK, gadB, gdhA, pabB, ybaS, yneH, ansB, gltB, gltD